Pathway figure: Insulin signaling
Paper: The Interplay Among Oxidative Stress, Brain Insulin Resistance and AMPK Dysfunction Contribute to Neurodegeneration in Type 2 Diabetes and Alzheimer Disease. Eugenio Barone, et al. Free Radic Biol Med. ;176:16-33. PMC8595768, F1
Text mining of the figure suggests these Homo sapiens genes: GSK3B, IRS1, PDK1, MTOR, GRB2

Caption: Under physiological conditions, the activation of insulin signaling requires the binding of insulin to the insulin receptor (IR), which auto-phosphorylates on Tyr residues (Y, e.g., Tyr1158/1162/1163) and promotes the receptor tyrosine kinase-mediated phosphorylation of its substrate (IRS1) on specific Tyr residues (e.g., 632). In parallel, IR phosphorylates BVR-A on specific Tyr residues and activates BVR-A to function as Ser/Thr/Tyr kinase. Then, as part of a regulatory loop, BVR-A phosphorylates IRS1 on inhibitory Ser residues (S, e.g., Ser307/312/616) to avoid IRS1 aberrant activation in response to IR. Once activated, IRS1 works as a scaffold protein, driving the activation of the two main arms of the insulin signaling: (1) the Ras/Raf/MAPK pathway (ERK1/2) mainly involved in gene transcription; and (2) the PI3K/Akt axis that is critical for glucose uptake as well as for protein and lipid metabolism. Moreover, Akt promotes the phosphorylation of several targets, among which are: (1) GSK3β (on Ser9, inhibitory site), which has a role in energy production; and (2) mTOR (on Ser2448, activating site), which regulates protein synthesis and autophagy. Within this axis, BVR-A works as scaffold protein facilitating the PDK1-mediated activation of Akt and the Akt-mediated inhibition of GSK3β. Arrows represent stimulation; lines represent inhibition. See text for more details.
